Soil Pollutants
Podarcis siculus, Comparative Toxicogenomics Database, MeSH D012989

Soil Pollutants results in increased expression of mRNA:
- ASAP1, GABBR2 (PMID 19695345)

Soil Pollutants results in decreased expression of mRNA:
- BTF3, HMGCR (PMID 19695345)
